bisphenol A (part 6 of 8)
Ovis aries, Comparative Toxicogenomics Database, MeSH C006780

- [[Biotin co-treated with Pantothenic Acid co-treated with INS protein co-treated with Dexamethasone co-treated with 1-Methyl-3-isobutylxanthine co-treated with Rosiglitazone] results in increased susceptibility to bisphenol A] which results in decreased expression of SEMA4D mRNA (PMID 35504463)
- [[Biotin co-treated with Pantothenic Acid co-treated with INS protein co-treated with Dexamethasone co-treated with 1-Methyl-3-isobutylxanthine co-treated with Rosiglitazone] results in increased susceptibility to bisphenol A] which results in decreased expression of SEMA5A mRNA (PMID 35504463)
- [[Biotin co-treated with Pantothenic Acid co-treated with INS protein co-treated with Dexamethasone co-treated with 1-Methyl-3-isobutylxanthine co-treated with Rosiglitazone] results in increased susceptibility to bisphenol A] which results in decreased expression of SEMA6A mRNA (PMID 35504463)
- [[Biotin co-treated with Pantothenic Acid co-treated with INS protein co-treated with Dexamethasone co-treated with 1-Methyl-3-isobutylxanthine co-treated with Rosiglitazone] results in increased susceptibility to bisphenol A] which results in decreased expression of SEMA6D mRNA (PMID 35504463)
- [[Biotin co-treated with Pantothenic Acid co-treated with INS protein co-treated with Dexamethasone co-treated with 1-Methyl-3-isobutylxanthine co-treated with Rosiglitazone] results in increased susceptibility to bisphenol A] which results in decreased expression of SERINC2 mRNA (PMID 35504463)
- [[Biotin co-treated with Pantothenic Acid co-treated with INS protein co-treated with Dexamethasone co-treated with 1-Methyl-3-isobutylxanthine co-treated with Rosiglitazone] results in increased susceptibility to bisphenol A] which results in decreased expression of SERPINB1 mRNA (PMID 35504463)
- [[Biotin co-treated with Pantothenic Acid co-treated with INS protein co-treated with Dexamethasone co-treated with 1-Methyl-3-isobutylxanthine co-treated with Rosiglitazone] results in increased susceptibility to bisphenol A] which results in decreased expression of SERPINF2 mRNA (PMID 35504463)
- [[Biotin co-treated with Pantothenic Acid co-treated with INS protein co-treated with Dexamethasone co-treated with 1-Methyl-3-isobutylxanthine co-treated with Rosiglitazone] results in increased susceptibility to bisphenol A] which results in decreased expression of SESN3 mRNA (PMID 35504463)
- [[Biotin co-treated with Pantothenic Acid co-treated with INS protein co-treated with Dexamethasone co-treated with 1-Methyl-3-isobutylxanthine co-treated with Rosiglitazone] results in increased susceptibility to bisphenol A] which results in decreased expression of SETBP1 mRNA (PMID 35504463)
- [[Biotin co-treated with Pantothenic Acid co-treated with INS protein co-treated with Dexamethasone co-treated with 1-Methyl-3-isobutylxanthine co-treated with Rosiglitazone] results in increased susceptibility to bisphenol A] which results in decreased expression of SFMBT2 mRNA (PMID 35504463)
- [[Biotin co-treated with Pantothenic Acid co-treated with INS protein co-treated with Dexamethasone co-treated with 1-Methyl-3-isobutylxanthine co-treated with Rosiglitazone] results in increased susceptibility to bisphenol A] which results in decreased expression of SGCD mRNA (PMID 35504463)
- [[Biotin co-treated with Pantothenic Acid co-treated with INS protein co-treated with Dexamethasone co-treated with 1-Methyl-3-isobutylxanthine co-treated with Rosiglitazone] results in increased susceptibility to bisphenol A] which results in decreased expression of SHROOM4 mRNA (PMID 35504463)
- [[Biotin co-treated with Pantothenic Acid co-treated with INS protein co-treated with Dexamethasone co-treated with 1-Methyl-3-isobutylxanthine co-treated with Rosiglitazone] results in increased susceptibility to bisphenol A] which results in decreased expression of SKIL mRNA (PMID 35504463)
- [[Biotin co-treated with Pantothenic Acid co-treated with INS protein co-treated with Dexamethasone co-treated with 1-Methyl-3-isobutylxanthine co-treated with Rosiglitazone] results in increased susceptibility to bisphenol A] which results in decreased expression of SLC16A3 mRNA (PMID 35504463)
- [[Biotin co-treated with Pantothenic Acid co-treated with INS protein co-treated with Dexamethasone co-treated with 1-Methyl-3-isobutylxanthine co-treated with Rosiglitazone] results in increased susceptibility to bisphenol A] which results in decreased expression of SLC17A9 mRNA (PMID 35504463)
- [[Biotin co-treated with Pantothenic Acid co-treated with INS protein co-treated with Dexamethasone co-treated with 1-Methyl-3-isobutylxanthine co-treated with Rosiglitazone] results in increased susceptibility to bisphenol A] which results in decreased expression of SLC1A2 mRNA (PMID 35504463)
- [[Biotin co-treated with Pantothenic Acid co-treated with INS protein co-treated with Dexamethasone co-treated with 1-Methyl-3-isobutylxanthine co-treated with Rosiglitazone] results in increased susceptibility to bisphenol A] which results in decreased expression of SLC29A1 mRNA (PMID 35504463)
- [[Biotin co-treated with Pantothenic Acid co-treated with INS protein co-treated with Dexamethasone co-treated with 1-Methyl-3-isobutylxanthine co-treated with Rosiglitazone] results in increased susceptibility to bisphenol A] which results in decreased expression of SLC2A13 mRNA (PMID 35504463)
- [[Biotin co-treated with Pantothenic Acid co-treated with INS protein co-treated with Dexamethasone co-treated with 1-Methyl-3-isobutylxanthine co-treated with Rosiglitazone] results in increased susceptibility to bisphenol A] which results in decreased expression of SLC2A1 mRNA (PMID 35504463)
- [[Biotin co-treated with Pantothenic Acid co-treated with INS protein co-treated with Dexamethasone co-treated with 1-Methyl-3-isobutylxanthine co-treated with Rosiglitazone] results in increased susceptibility to bisphenol A] which results in decreased expression of SLC34A2 mRNA (PMID 35504463)
- [[Biotin co-treated with Pantothenic Acid co-treated with INS protein co-treated with Dexamethasone co-treated with 1-Methyl-3-isobutylxanthine co-treated with Rosiglitazone] results in increased susceptibility to bisphenol A] which results in decreased expression of SLC38A1 mRNA (PMID 35504463)
- [[Biotin co-treated with Pantothenic Acid co-treated with INS protein co-treated with Dexamethasone co-treated with 1-Methyl-3-isobutylxanthine co-treated with Rosiglitazone] results in increased susceptibility to bisphenol A] which results in decreased expression of SLC38A3 mRNA (PMID 35504463)
- [[Biotin co-treated with Pantothenic Acid co-treated with INS protein co-treated with Dexamethasone co-treated with 1-Methyl-3-isobutylxanthine co-treated with Rosiglitazone] results in increased susceptibility to bisphenol A] which results in decreased expression of SLC38A5 mRNA (PMID 35504463)
- [[Biotin co-treated with Pantothenic Acid co-treated with INS protein co-treated with Dexamethasone co-treated with 1-Methyl-3-isobutylxanthine co-treated with Rosiglitazone] results in increased susceptibility to bisphenol A] which results in decreased expression of SLC4A11 mRNA (PMID 35504463)
- [[Biotin co-treated with Pantothenic Acid co-treated with INS protein co-treated with Dexamethasone co-treated with 1-Methyl-3-isobutylxanthine co-treated with Rosiglitazone] results in increased susceptibility to bisphenol A] which results in decreased expression of SLC4A7 mRNA (PMID 35504463)
- [[Biotin co-treated with Pantothenic Acid co-treated with INS protein co-treated with Dexamethasone co-treated with 1-Methyl-3-isobutylxanthine co-treated with Rosiglitazone] results in increased susceptibility to bisphenol A] which results in decreased expression of SLC5A3 mRNA (PMID 35504463)
- [[Biotin co-treated with Pantothenic Acid co-treated with INS protein co-treated with Dexamethasone co-treated with 1-Methyl-3-isobutylxanthine co-treated with Rosiglitazone] results in increased susceptibility to bisphenol A] which results in decreased expression of SLC6A6 mRNA (PMID 35504463)
- [[Biotin co-treated with Pantothenic Acid co-treated with INS protein co-treated with Dexamethasone co-treated with 1-Methyl-3-isobutylxanthine co-treated with Rosiglitazone] results in increased susceptibility to bisphenol A] which results in decreased expression of SLC7A11 mRNA (PMID 35504463)
- [[Biotin co-treated with Pantothenic Acid co-treated with INS protein co-treated with Dexamethasone co-treated with 1-Methyl-3-isobutylxanthine co-treated with Rosiglitazone] results in increased susceptibility to bisphenol A] which results in decreased expression of SLC7A2 mRNA (PMID 35504463)
- [[Biotin co-treated with Pantothenic Acid co-treated with INS protein co-treated with Dexamethasone co-treated with 1-Methyl-3-isobutylxanthine co-treated with Rosiglitazone] results in increased susceptibility to bisphenol A] which results in decreased expression of SLC7A7 mRNA (PMID 35504463)
- [[Biotin co-treated with Pantothenic Acid co-treated with INS protein co-treated with Dexamethasone co-treated with 1-Methyl-3-isobutylxanthine co-treated with Rosiglitazone] results in increased susceptibility to bisphenol A] which results in decreased expression of SLC9A7 mRNA (PMID 35504463)
- [[Biotin co-treated with Pantothenic Acid co-treated with INS protein co-treated with Dexamethasone co-treated with 1-Methyl-3-isobutylxanthine co-treated with Rosiglitazone] results in increased susceptibility to bisphenol A] which results in decreased expression of SLCO1A2 mRNA (PMID 35504463)
- [[Biotin co-treated with Pantothenic Acid co-treated with INS protein co-treated with Dexamethasone co-treated with 1-Methyl-3-isobutylxanthine co-treated with Rosiglitazone] results in increased susceptibility to bisphenol A] which results in decreased expression of SLIT2 mRNA (PMID 35504463)
- [[Biotin co-treated with Pantothenic Acid co-treated with INS protein co-treated with Dexamethasone co-treated with 1-Methyl-3-isobutylxanthine co-treated with Rosiglitazone] results in increased susceptibility to bisphenol A] which results in decreased expression of SLITRK2 mRNA (PMID 35504463)
- [[Biotin co-treated with Pantothenic Acid co-treated with INS protein co-treated with Dexamethasone co-treated with 1-Methyl-3-isobutylxanthine co-treated with Rosiglitazone] results in increased susceptibility to bisphenol A] which results in decreased expression of SMAD3 mRNA (PMID 35504463)
- [[Biotin co-treated with Pantothenic Acid co-treated with INS protein co-treated with Dexamethasone co-treated with 1-Methyl-3-isobutylxanthine co-treated with Rosiglitazone] results in increased susceptibility to bisphenol A] which results in decreased expression of SMG1 mRNA (PMID 35504463)
- [[Biotin co-treated with Pantothenic Acid co-treated with INS protein co-treated with Dexamethasone co-treated with 1-Methyl-3-isobutylxanthine co-treated with Rosiglitazone] results in increased susceptibility to bisphenol A] which results in decreased expression of SMURF1 mRNA (PMID 35504463)
- [[Biotin co-treated with Pantothenic Acid co-treated with INS protein co-treated with Dexamethasone co-treated with 1-Methyl-3-isobutylxanthine co-treated with Rosiglitazone] results in increased susceptibility to bisphenol A] which results in decreased expression of SOCS3 mRNA (PMID 35504463)
- [[Biotin co-treated with Pantothenic Acid co-treated with INS protein co-treated with Dexamethasone co-treated with 1-Methyl-3-isobutylxanthine co-treated with Rosiglitazone] results in increased susceptibility to bisphenol A] which results in decreased expression of SORCS2 mRNA (PMID 35504463)
- [[Biotin co-treated with Pantothenic Acid co-treated with INS protein co-treated with Dexamethasone co-treated with 1-Methyl-3-isobutylxanthine co-treated with Rosiglitazone] results in increased susceptibility to bisphenol A] which results in decreased expression of SORT1 mRNA (PMID 35504463)
- [[Biotin co-treated with Pantothenic Acid co-treated with INS protein co-treated with Dexamethasone co-treated with 1-Methyl-3-isobutylxanthine co-treated with Rosiglitazone] results in increased susceptibility to bisphenol A] which results in decreased expression of SPATA17 mRNA (PMID 35504463)
- [[Biotin co-treated with Pantothenic Acid co-treated with INS protein co-treated with Dexamethasone co-treated with 1-Methyl-3-isobutylxanthine co-treated with Rosiglitazone] results in increased susceptibility to bisphenol A] which results in decreased expression of SPNS2 mRNA (PMID 35504463)
- [[Biotin co-treated with Pantothenic Acid co-treated with INS protein co-treated with Dexamethasone co-treated with 1-Methyl-3-isobutylxanthine co-treated with Rosiglitazone] results in increased susceptibility to bisphenol A] which results in decreased expression of SPTBN2 mRNA (PMID 35504463)
- [[Biotin co-treated with Pantothenic Acid co-treated with INS protein co-treated with Dexamethasone co-treated with 1-Methyl-3-isobutylxanthine co-treated with Rosiglitazone] results in increased susceptibility to bisphenol A] which results in decreased expression of SPTLC3 mRNA (PMID 35504463)
- [[Biotin co-treated with Pantothenic Acid co-treated with INS protein co-treated with Dexamethasone co-treated with 1-Methyl-3-isobutylxanthine co-treated with Rosiglitazone] results in increased susceptibility to bisphenol A] which results in decreased expression of SRFBP1 mRNA (PMID 35504463)
- [[Biotin co-treated with Pantothenic Acid co-treated with INS protein co-treated with Dexamethasone co-treated with 1-Methyl-3-isobutylxanthine co-treated with Rosiglitazone] results in increased susceptibility to bisphenol A] which results in decreased expression of STAR mRNA (PMID 35504463)
- [[Biotin co-treated with Pantothenic Acid co-treated with INS protein co-treated with Dexamethasone co-treated with 1-Methyl-3-isobutylxanthine co-treated with Rosiglitazone] results in increased susceptibility to bisphenol A] which results in decreased expression of STOM mRNA (PMID 35504463)
- [[Biotin co-treated with Pantothenic Acid co-treated with INS protein co-treated with Dexamethasone co-treated with 1-Methyl-3-isobutylxanthine co-treated with Rosiglitazone] results in increased susceptibility to bisphenol A] which results in decreased expression of STON2 mRNA (PMID 35504463)
- [[Biotin co-treated with Pantothenic Acid co-treated with INS protein co-treated with Dexamethasone co-treated with 1-Methyl-3-isobutylxanthine co-treated with Rosiglitazone] results in increased susceptibility to bisphenol A] which results in decreased expression of SURF6 mRNA (PMID 35504463)
- [[Biotin co-treated with Pantothenic Acid co-treated with INS protein co-treated with Dexamethasone co-treated with 1-Methyl-3-isobutylxanthine co-treated with Rosiglitazone] results in increased susceptibility to bisphenol A] which results in decreased expression of SUSD1 mRNA (PMID 35504463)
- [[Biotin co-treated with Pantothenic Acid co-treated with INS protein co-treated with Dexamethasone co-treated with 1-Methyl-3-isobutylxanthine co-treated with Rosiglitazone] results in increased susceptibility to bisphenol A] which results in decreased expression of SUSD5 mRNA (PMID 35504463)
- [[Biotin co-treated with Pantothenic Acid co-treated with INS protein co-treated with Dexamethasone co-treated with 1-Methyl-3-isobutylxanthine co-treated with Rosiglitazone] results in increased susceptibility to bisphenol A] which results in decreased expression of SYNJ2 mRNA (PMID 35504463)
- [[Biotin co-treated with Pantothenic Acid co-treated with INS protein co-treated with Dexamethasone co-treated with 1-Methyl-3-isobutylxanthine co-treated with Rosiglitazone] results in increased susceptibility to bisphenol A] which results in decreased expression of SYNPO2 mRNA (PMID 35504463)
- [[Biotin co-treated with Pantothenic Acid co-treated with INS protein co-treated with Dexamethasone co-treated with 1-Methyl-3-isobutylxanthine co-treated with Rosiglitazone] results in increased susceptibility to bisphenol A] which results in decreased expression of SYT1 mRNA (PMID 35504463)
- [[Biotin co-treated with Pantothenic Acid co-treated with INS protein co-treated with Dexamethasone co-treated with 1-Methyl-3-isobutylxanthine co-treated with Rosiglitazone] results in increased susceptibility to bisphenol A] which results in decreased expression of TANC2 mRNA (PMID 35504463)
- [[Biotin co-treated with Pantothenic Acid co-treated with INS protein co-treated with Dexamethasone co-treated with 1-Methyl-3-isobutylxanthine co-treated with Rosiglitazone] results in increased susceptibility to bisphenol A] which results in decreased expression of TAOK1 mRNA (PMID 35504463)
- [[Biotin co-treated with Pantothenic Acid co-treated with INS protein co-treated with Dexamethasone co-treated with 1-Methyl-3-isobutylxanthine co-treated with Rosiglitazone] results in increased susceptibility to bisphenol A] which results in decreased expression of TCN2 mRNA (PMID 35504463)
- [[Biotin co-treated with Pantothenic Acid co-treated with INS protein co-treated with Dexamethasone co-treated with 1-Methyl-3-isobutylxanthine co-treated with Rosiglitazone] results in increased susceptibility to bisphenol A] which results in decreased expression of TEAD1 mRNA (PMID 35504463)
- [[Biotin co-treated with Pantothenic Acid co-treated with INS protein co-treated with Dexamethasone co-treated with 1-Methyl-3-isobutylxanthine co-treated with Rosiglitazone] results in increased susceptibility to bisphenol A] which results in decreased expression of TENM3 mRNA (PMID 35504463)
- [[Biotin co-treated with Pantothenic Acid co-treated with INS protein co-treated with Dexamethasone co-treated with 1-Methyl-3-isobutylxanthine co-treated with Rosiglitazone] results in increased susceptibility to bisphenol A] which results in decreased expression of TET3 mRNA (PMID 35504463)
- [[Biotin co-treated with Pantothenic Acid co-treated with INS protein co-treated with Dexamethasone co-treated with 1-Methyl-3-isobutylxanthine co-treated with Rosiglitazone] results in increased susceptibility to bisphenol A] which results in decreased expression of TGFBI mRNA (PMID 35504463)
- [[Biotin co-treated with Pantothenic Acid co-treated with INS protein co-treated with Dexamethasone co-treated with 1-Methyl-3-isobutylxanthine co-treated with Rosiglitazone] results in increased susceptibility to bisphenol A] which results in decreased expression of THSD7A mRNA (PMID 35504463)
- [[Biotin co-treated with Pantothenic Acid co-treated with INS protein co-treated with Dexamethasone co-treated with 1-Methyl-3-isobutylxanthine co-treated with Rosiglitazone] results in increased susceptibility to bisphenol A] which results in decreased expression of TIAM2 mRNA (PMID 35504463)
- [[Biotin co-treated with Pantothenic Acid co-treated with INS protein co-treated with Dexamethasone co-treated with 1-Methyl-3-isobutylxanthine co-treated with Rosiglitazone] results in increased susceptibility to bisphenol A] which results in decreased expression of TIMP1 mRNA (PMID 35504463)
- [[Biotin co-treated with Pantothenic Acid co-treated with INS protein co-treated with Dexamethasone co-treated with 1-Methyl-3-isobutylxanthine co-treated with Rosiglitazone] results in increased susceptibility to bisphenol A] which results in decreased expression of TINAGL1 mRNA (PMID 35504463)
- [[Biotin co-treated with Pantothenic Acid co-treated with INS protein co-treated with Dexamethasone co-treated with 1-Methyl-3-isobutylxanthine co-treated with Rosiglitazone] results in increased susceptibility to bisphenol A] which results in decreased expression of TJP2 mRNA (PMID 35504463)
- [[Biotin co-treated with Pantothenic Acid co-treated with INS protein co-treated with Dexamethasone co-treated with 1-Methyl-3-isobutylxanthine co-treated with Rosiglitazone] results in increased susceptibility to bisphenol A] which results in decreased expression of TLR1 mRNA (PMID 35504463)
- [[Biotin co-treated with Pantothenic Acid co-treated with INS protein co-treated with Dexamethasone co-treated with 1-Methyl-3-isobutylxanthine co-treated with Rosiglitazone] results in increased susceptibility to bisphenol A] which results in decreased expression of TM6SF1 mRNA (PMID 35504463)
- [[Biotin co-treated with Pantothenic Acid co-treated with INS protein co-treated with Dexamethasone co-treated with 1-Methyl-3-isobutylxanthine co-treated with Rosiglitazone] results in increased susceptibility to bisphenol A] which results in decreased expression of TMCC3 mRNA (PMID 35504463)
- [[Biotin co-treated with Pantothenic Acid co-treated with INS protein co-treated with Dexamethasone co-treated with 1-Methyl-3-isobutylxanthine co-treated with Rosiglitazone] results in increased susceptibility to bisphenol A] which results in decreased expression of TMEM108 mRNA (PMID 35504463)
- [[Biotin co-treated with Pantothenic Acid co-treated with INS protein co-treated with Dexamethasone co-treated with 1-Methyl-3-isobutylxanthine co-treated with Rosiglitazone] results in increased susceptibility to bisphenol A] which results in decreased expression of TMEM119 mRNA (PMID 35504463)
- [[Biotin co-treated with Pantothenic Acid co-treated with INS protein co-treated with Dexamethasone co-treated with 1-Methyl-3-isobutylxanthine co-treated with Rosiglitazone] results in increased susceptibility to bisphenol A] which results in decreased expression of TMEM47 mRNA (PMID 35504463)
- [[Biotin co-treated with Pantothenic Acid co-treated with INS protein co-treated with Dexamethasone co-treated with 1-Methyl-3-isobutylxanthine co-treated with Rosiglitazone] results in increased susceptibility to bisphenol A] which results in decreased expression of TMPRSS11D mRNA (PMID 35504463)
- [[Biotin co-treated with Pantothenic Acid co-treated with INS protein co-treated with Dexamethasone co-treated with 1-Methyl-3-isobutylxanthine co-treated with Rosiglitazone] results in increased susceptibility to bisphenol A] which results in decreased expression of TMTC1 mRNA (PMID 35504463)
- [[Biotin co-treated with Pantothenic Acid co-treated with INS protein co-treated with Dexamethasone co-treated with 1-Methyl-3-isobutylxanthine co-treated with Rosiglitazone] results in increased susceptibility to bisphenol A] which results in decreased expression of TMTC2 mRNA (PMID 35504463)
- [[Biotin co-treated with Pantothenic Acid co-treated with INS protein co-treated with Dexamethasone co-treated with 1-Methyl-3-isobutylxanthine co-treated with Rosiglitazone] results in increased susceptibility to bisphenol A] which results in decreased expression of TNC mRNA (PMID 35504463)
- [[Biotin co-treated with Pantothenic Acid co-treated with INS protein co-treated with Dexamethasone co-treated with 1-Methyl-3-isobutylxanthine co-treated with Rosiglitazone] results in increased susceptibility to bisphenol A] which results in decreased expression of TNFSF15 mRNA (PMID 35504463)
- [[Biotin co-treated with Pantothenic Acid co-treated with INS protein co-treated with Dexamethasone co-treated with 1-Methyl-3-isobutylxanthine co-treated with Rosiglitazone] results in increased susceptibility to bisphenol A] which results in decreased expression of TNIK mRNA (PMID 35504463)
- [[Biotin co-treated with Pantothenic Acid co-treated with INS protein co-treated with Dexamethasone co-treated with 1-Methyl-3-isobutylxanthine co-treated with Rosiglitazone] results in increased susceptibility to bisphenol A] which results in decreased expression of TNRC6B mRNA (PMID 35504463)
- [[Biotin co-treated with Pantothenic Acid co-treated with INS protein co-treated with Dexamethasone co-treated with 1-Methyl-3-isobutylxanthine co-treated with Rosiglitazone] results in increased susceptibility to bisphenol A] which results in decreased expression of TRAF5 mRNA (PMID 35504463)
- [[Biotin co-treated with Pantothenic Acid co-treated with INS protein co-treated with Dexamethasone co-treated with 1-Methyl-3-isobutylxanthine co-treated with Rosiglitazone] results in increased susceptibility to bisphenol A] which results in decreased expression of TRHDE mRNA (PMID 35504463)
- [[Biotin co-treated with Pantothenic Acid co-treated with INS protein co-treated with Dexamethasone co-treated with 1-Methyl-3-isobutylxanthine co-treated with Rosiglitazone] results in increased susceptibility to bisphenol A] which results in decreased expression of TRH mRNA (PMID 35504463)
- [[Biotin co-treated with Pantothenic Acid co-treated with INS protein co-treated with Dexamethasone co-treated with 1-Methyl-3-isobutylxanthine co-treated with Rosiglitazone] results in increased susceptibility to bisphenol A] which results in decreased expression of TRIOBP mRNA (PMID 35504463)
- [[Biotin co-treated with Pantothenic Acid co-treated with INS protein co-treated with Dexamethasone co-treated with 1-Methyl-3-isobutylxanthine co-treated with Rosiglitazone] results in increased susceptibility to bisphenol A] which results in decreased expression of TRPM3 mRNA (PMID 35504463)
- [[Biotin co-treated with Pantothenic Acid co-treated with INS protein co-treated with Dexamethasone co-treated with 1-Methyl-3-isobutylxanthine co-treated with Rosiglitazone] results in increased susceptibility to bisphenol A] which results in decreased expression of TRPS1 mRNA (PMID 35504463)
- [[Biotin co-treated with Pantothenic Acid co-treated with INS protein co-treated with Dexamethasone co-treated with 1-Methyl-3-isobutylxanthine co-treated with Rosiglitazone] results in increased susceptibility to bisphenol A] which results in decreased expression of TRPV4 mRNA (PMID 35504463)
- [[Biotin co-treated with Pantothenic Acid co-treated with INS protein co-treated with Dexamethasone co-treated with 1-Methyl-3-isobutylxanthine co-treated with Rosiglitazone] results in increased susceptibility to bisphenol A] which results in decreased expression of TSHZ2 mRNA (PMID 35504463)
- [[Biotin co-treated with Pantothenic Acid co-treated with INS protein co-treated with Dexamethasone co-treated with 1-Methyl-3-isobutylxanthine co-treated with Rosiglitazone] results in increased susceptibility to bisphenol A] which results in decreased expression of TSPAN15 mRNA (PMID 35504463)
- [[Biotin co-treated with Pantothenic Acid co-treated with INS protein co-treated with Dexamethasone co-treated with 1-Methyl-3-isobutylxanthine co-treated with Rosiglitazone] results in increased susceptibility to bisphenol A] which results in decreased expression of TTBK2 mRNA (PMID 35504463)
